Troleandomycin
Equus caballus, Comparative Toxicogenomics Database, MeSH D014217

Interactions in context:
- Troleandomycin inhibits the reaction [CYP3A95 protein results in increased metabolism of 7-benzyloxy-4-trifluoromethylcoumarin] (PMID 24479850)

Effects on cell and tissue processes:
- Troleandomycin results in decreased androgen metabolic process, in Microsomes, Liver (PMID 24479850)
- [Troleandomycin results in decreased androgen metabolic process] which results in decreased chemical synthesis of 11-hydroxytestosterone, in Microsomes, Liver (PMID 24479850)
- [Troleandomycin results in decreased androgen metabolic process] which results in decreased chemical synthesis of 6 beta-hydroxytestosterone, in Microsomes, Liver (PMID 24479850)
